Organism: Homo sapiens

Steps in order:

Step 1. Release of eIF4E from the inactive eIF4E:4E-BP complex
eIF4E gets released from the inactive eIF4E:4EBP complex.
Inputs: eIF4E:4E-BP
Outputs: EIF4EBP1 + eIF4E
Takes place in: cytosol
Where:
  eIF4E:4E-BP = complex of EIF4EBP1, eIF4E
References, PMID: 7935836
Followed by: step 2

Step 2. Formation of the cap-binding eIF4F complex
eIF4A interacts with eIF4G, and eIF4E interacts with the amino-terminal domain of eIF4G to form the cap-binding complex eIF4F.
Inputs: eIF4A subunits complex + EIF4G1 + eIF4E
Outputs: eIF4F
Takes place in: cytosol
Where:
  eIF4A subunits complex = complex of EIF4A1, EIF4A2
  eIF4F = complex of eIF4A subunits complex, EIF4G1, eIF4E
References, PMID: 8449919
Followed by: step 3

Step 3. eIF4F binds to mRNP
The factor eIF4E within the eIF4F (cap-binding) complex directly binds the 5'-cap on eukaryotic mRNAs. Note that the mRNA is in complex with cytoplasmic proteins constituting an mRNP complex.
Inputs: mRNP + eIF4F
Outputs: eIF4F:mRNP
Takes place in: cytosol
Where:
  mRNP = complex of messenger RNA, RNA-binding protein in RNP (ribonucleoprotein) complexes
  eIF4F:mRNP = complex of mRNP, eIF4F
References, PMID: 291969, 6853548
Follows, from another pathway: Release from the NPC and Disassembly of the mRNP; Release of the Mature intronless transcript derived Histone mRNA:SLBP:eIF4E Complex; Release of the SLBP independent Histone mRNA from the NPC; Release of the Mature intronless derived mRNA, TAP, and Aly/Ref from the NPC
Followed by: step 4

Step 4. Cap-bound mRNA is activated by helicases
The DEAD-box RNA helicase eIF4A, together with the RNA-binding proteins eIF4B or eIF4H, is thought to unwind RNA secondary structures near the 5'-end of the mRNA and in the presence of ATP.
Inputs: eIF4H + eIF4A subunits complex + eIF4F:mRNP + eIF4B + ATP
Outputs: eIF4A subunits complex + ADP + mRNA:eIF4F:eIF4B:eIF4H + Pi + RNA-binding protein in RNP (ribonucleoprotein) complexes
Takes place in: cytosol
Catalyst: eIF4A subunits complex, RNA helicase activity (EC 3.6.4.13)
Where:
  mRNA:eIF4F:eIF4B:eIF4H = complex of eIF4H, messenger RNA, eIF4B, eIF4F
References, PMID: 6853548
Leads on, in another pathway, to: Formation of translation initiation complexes containing mRNA that does not circularize; Formation of translation initiation complexes yielding circularized Ceruloplasmin mRNA in a 'closed-loop' conformation

Members (sub-pathways included) (62): EIF1AX, EIF2S1, EIF2S2, EIF2S3, EIF3A, EIF3B, EIF3C, EIF3D, EIF3E, EIF3F, EIF3G, EIF3H, EIF3I, EIF3J, EIF3K, EIF3L, EIF3M, EIF4A1, EIF4A2, EIF4B, EIF4E, EIF4EBP1, EIF4G1, EIF4H, FAU, M13699, PABPC1, RPS10, RPS11, RPS12, RPS13, RPS14, RPS15, RPS15A, RPS16, RPS17, RPS18, RPS19, RPS2, RPS20, RPS21, RPS23, RPS24, RPS25, RPS26, RPS27, RPS27A, RPS27L, RPS28, RPS29, RPS3, RPS3A, RPS4X, RPS4Y1, RPS4Y2, RPS5, RPS6, RPS7, RPS8, RPS9, RPSA, X03205

Pathway: Activation of the mRNA upon binding of the cap-binding complex and eIFs, and subsequent binding to 43S
Reactome R-HSA-72662

Parent pathway: Cap-dependent Translation Initiation
Sub-pathways:
- Translation initiation complex formation

The cap-binding complex is constituted by the initiation factors eIF4A, eIF4G and eIF4E. First, eIF4E must be released from the inactive eIF4E:4E-BP complex. Then eIF4A interacts with eIF4G, and eIF4E binds to the amino-terminal domain of eIF4G, resulting in the formation of the cap-binding complex eIF4F. eIF4A together with eIF4B or eIF4H is thought to unwind RNA secondary structures near the 5'-end of the mRNA. The translation initiation complex is formed when the 43S complex binds the cap-bound mRNA.
References, PMID: 592399, 6853548, 641056, 9732867